2-thiomalic acid
Rattus norvegicus, Comparative Toxicogenomics Database, MeSH C046062

Interactions in context:
- [Hydrogen Peroxide co-treated with 2-thiomalic acid] affects the localization of ENDOG protein (PMID 16407272)

Effects on cell and tissue processes:
- 2-thiomalic acid inhibits the reaction [3,5-dichloroaniline results in decreased membrane organization], in Kidney Cortex, Cells, Cultured (PMID 26808022)
- 2-thiomalic acid inhibits the reaction [3-chloro-4-hydroxyaniline results in increased positive regulation of cell death], in Kidney Cortex, Cells, Cultured (PMID 25446496)
- 2-thiomalic acid inhibits the reaction [Sodium Selenite results in increased reactive oxygen species metabolic process], in Liver (PMID 24140496)
- 2-thiomalic acid promotes the reaction [tert-Butylhydroperoxide results in increased response to oxidative stress], in Testis (PMID 12423650)
